Ligand: Lubiprostone
Organism: Homo sapiens

Receptors in cell-cell communication lists:
- CLCN2 (Chloride channel protein 2): listed by MetaLinksDB; metabolite activation; score 800